Organism: Oenococcus oeni (strain ATCC BAA-331 / PSU-1)

Sub-pathway: L-seryl-tRNA(Sec) from L-serine and tRNA(Sec)
Step 1 of 1: Serine--tRNA ligase, gene serS (OEOE_0440), UniProt Q04GM3, EC 6.1.1.11
  tRNA(Ser) + L-serine + ATP = L-seryl-tRNA(Ser) + AMP + diphosphate + H(+) [RHEA:12292]
  tRNA(Sec) + L-serine + ATP = L-seryl-tRNA(Sec) + AMP + diphosphate + H(+) [RHEA:42580]
  Location: Cytoplasm
  Function: Catalyzes the attachment of serine to tRNA(Ser). Is also able to aminoacylate tRNA(Sec) with serine, to form the misacylated tRNA L-seryl-tRNA(Sec), which will be further converted into selenocysteinyl-tRNA(Sec).
  Evidence for the pathway: by sequence model

Pathway: selenocysteinyl-tRNA(Sec) biosynthesis (aminoacyl-trna biosynthesis) in Oenococcus oeni (strain ATCC BAA-331 / PSU-1).
